Protein lipoylation via endogenous pathway in Staphylococcus aureus (strain JH9)

Class: Protein modification

Sub-pathway: protein N(6)-(lipoyl)lysine from octanoyl-[acyl-carrier-protein]
Member: Lipoyl synthase, gene lipA (SaurJH9_0923), UniProt A5IRA1, EC 2.8.1.8
  [[Fe-S] cluster scaffold protein carrying a second [4Fe-4S](2+) cluster] + N(6)-octanoyl-L-lysyl-[protein] + 2 oxidized [2Fe-2S]-[ferredoxin] + 2 S-adenosyl-L-methionine + 4 H(+) = [[Fe-S] cluster scaffold protein] + N(6)-[(R)-dihydrolipoyl]-L-lysyl-[protein] + 4 Fe(3+) + 2 hydrogen sulfide + 2 5'-deoxyadenosine + 2 L-methionine + 2 reduced [2Fe-2S]-[ferredoxin] [RHEA:16585]
  Cofactors: [4Fe-4S] cluster
  Location: Cytoplasm
  Function: Catalyzes the radical-mediated insertion of two sulfur atoms into the C-6 and C-8 positions of the octanoyl moiety bound to the lipoyl domains of lipoate-dependent enzymes, thereby converting the octanoylated domains into lipoylated derivatives.
  Evidence for the pathway: by sequence model
